MNXR177761: RXN0-724.c

Reaction: UTP + Reduced-flavodoxins = Oxidized-flavodoxins + dUTP + H2O
Not balanced or not checked.

The same reaction in each source database:
- ModelSEED rxn26472 (RXN0-724.c): UTP + 2 H+ + Reduced-flavodoxins = H2O + dUTP + Oxidized-flavodoxins
